rifamycin-B oxidase
Rhea reaction RHEA:11292

Enzyme classification: EC 1.10.3.6, rifamycin-B oxidase
Equation: rifamycin B + O2 + 2 H(+) = rifamycin O + H2O2
Left side:
- rifamycin B [rifamycin B(2−)]: CHEBI:58306; formula C39H47NO14, charge -2; SMILES CO[C@H]1/C=C/O[C@@]2(C)Oc3c(C)c([O-])c4c(O)c(cc(OCC(=O)[O-])c4c3C2=O)NC(=O)/C(C)=C\C=C\[C@H](C)[C@H](O)[C@@H](C)[C@@H](O)[C@@H](C)[C@H](OC(C)=O)[C@@H]1C
- O2 [dioxygen]: CHEBI:15379; formula O2, charge 0; SMILES O=O
- 2 x H(+) [hydron]: CHEBI:15378; formula H, charge 1; SMILES [H+]
Right side:
- rifamycin O: CHEBI:16324; formula C39H47NO14, charge 0; SMILES CO[C@H]1/C=C/O[C@@]2(C)Oc3c(C)c(O)c4c(c3C2=O)C2(C=C(NC(=O)/C(C)=C\C=C\[C@H](C)[C@H](O)[C@@H](C)[C@@H](O)[C@@H](C)[C@H](OC(C)=O)[C@@H]1C)C4=O)OCC(=O)O2
- H2O2 [hydrogen peroxide]: CHEBI:16240; formula H2O2, charge 0; SMILES OO
Reaction SMILES (left to right): CO[C@H]1/C=C/O[C@@]2(C)OC3=C(C2=O)C2=C(C(/O)=C(/C=C/2OCC(=O)[O-])NC(=O)/C(C)=C\C=C\[C@H](C)[C@H](O)[C@@H](C)[C@@H](O)[C@@H](C)[C@H](OC(C)=O)[C@@H]1C)\C([O-])=C/3C.O=O.[H+].[H+]>>CO[C@H]1/C=C/O[C@@]2(C)OC3=C(C2=O)/C2=C(C(=O)/C(=C\C24OCC(=O)O4)NC(=O)/C(C)=C\C=C\[C@H](C)[C@H](O)[C@@H](C)[C@@H](O)[C@@H](C)[C@H](OC(C)=O)[C@@H]1C)\C(O)=C/3C.[H]OO[H]
Status: approved, chemically balanced.
Gene Ontology function: GO:0050264 rifamycin-B oxidase activity
Cross-references: MetaCyc RIFAMYCIN-B-OXIDASE-RXN; KEGG R03736

Literature: PMID:6825839
